MNXR99544: Fe-enterobactin reduction (Fe(III)-unloading)

Reaction: FMNH2 + 10 H(+) + 2 Fe-enterobactin = FMN + 2 Fe(2+) + 2 enterobactin
Mass and charge balanced.

The same reaction in each source database:
- BiGG FEENTERR2 (Fe-enterobactin reduction (Fe(III)-unloading)): 2 Enterochelin + 2 Fe2+ mitochondria + FMN C17H19N4O9P + 2 H+ = 2 Fe-enterobactin + Reduced FMN
